MNXR105710: Y+LAT2 Utilized transport

Reaction: Na(+) (MNXM27) [side 1] + L-phenylalanine (MNXM741664) [side 2] + L-tyrosine (MNXM76) [side 1] = Na(+) (MNXM27) [side 2] + L-phenylalanine (MNXM741664) [side 1] + L-tyrosine (MNXM76) [side 2]
Mass and charge balanced. Transport between compartments.
Compounds:
- Na(+) (MNXM27; chebi:29101), Na, charge 1, SMILES [Na+]
- L-phenylalanine (MNXM741664; chebi:58095), C9H11NO2, charge 0, SMILES [NH3+][C@@H](CC1=CC=CC=C1)C(=O)[O-]
- L-tyrosine (MNXM76; chebi:58315), C9H11NO3, charge 0, SMILES [NH3+][C@@H](CC1=CC=C(O)C=C1)C(=O)[O-]

The same reaction in each source database:
- BiGG r1783 (Y+LAT2 Utilized transport): Sodium [cytosol] + L-Tyrosine [cytosol] + L-Phenylalanine [extracellular] = L-Phenylalanine [cytosol] + Sodium [extracellular] + L-Tyrosine [extracellular]
- VMH r1783: Sodium [extracellular] + L-phenylalanine [cytosol] + L-tyrosine [extracellular] => Sodium [cytosol] + L-tyrosine [cytosol] + L-phenylalanine [extracellular]
